Pathway figure: Proposed model for the role of ESCRTs in regulating GPCR-promoted Akt activation
Paper: The Endosomal Sorting Complex Required for Transport Pathway Mediates Chemokine Receptor CXCR4-promoted Lysosomal Degradation of the Mammalian Target of Rapamycin Antagonist DEPTOR. Rita Verma, et al. J Biol Chem. 2015 Mar 13;290(11):6810-6824. PMC4358107, FIGURE 11

Caption: Proposed model for the role of ESCRTs in regulating GPCR-promoted Akt activation. Binding to agonist (black circle) leads to GPCR-promoted activation of G protein signaling, whereby GDP is exchanged for GTP leading to an active Gα subunit (Gα-GTP) and dissociation of the Gβγ heterodimer. Free Gβγ activates PI3K, which leads to the recruitment of PDK1 and Akt to the plasma membrane where Akt is phosphorylated at Thr-308 by PDK1 and by mTORC2 at Ser-473. Gβγ and PI3K signaling drive DEPTOR degradation likely by promoting DEPTOR targeting into the ILV of the MVBs)via the ESCRT pathway. MVBs eventually fuse with lysosomes where DEPTOR degradation occurs. DEPTOR degradation may facilitate phosphorylation of Akt at Ser-473 by mTORC2. GPCRs can also be targeted into ILVs via ubiquitination and direct interactions with ESCRTs. How DEPTOR is targeted into ILVs of MVBs remains to be determined.
